MNXR103724: RE2768

Reaction: H(+) (MNXM1) + cortisol (MNXM730404) + NADPH (MNXM738702) = 11beta-hydroxyandrost-4-ene-3,17-dione (MNXM2593) + NADP(+) (MNXM5) + acetaldehyde (MNXM75) + H2O (WATER)
Mass and charge balanced.
Compounds:
- H(+) (MNXM1; mnx:PROTON), H, charge 1, SMILES [H+]
- cortisol (MNXM730404; chebi:17650), C21H30O5, charge 0, SMILES C[C@]12CCC(=O)C=C1CC[C@@H]1[C@@H]2[C@@H](O)C[C@@]2(C)[C@H]1CC[C@]2(O)C(=O)CO
- NADPH (MNXM738702; chebi:57783), C21H26N7O17P3, charge -4, SMILES NC(=O)C1=CN([C@@H]2O[C@H](COP(=O)([O-])OP(=O)([O-])OC[C@H]3O[C@@H](N4C=NC5=C4N=CN=C5N)[C@H](OP(=O)([O-])[O-])[C@@H]3O)[C@@H](O)[C@H]2O)C=CC1
- 11beta-hydroxyandrost-4-ene-3,17-dione (MNXM2593; chebi:27967), C19H26O3, charge 0, SMILES C[C@]12CCC(=O)C=C1CC[C@@H]1[C@@H]2[C@@H](O)C[C@]2(C)C(=O)CC[C@@H]12
- NADP(+) (MNXM5; chebi:58349), C21H25N7O17P3, charge -3, SMILES NC(=O)C1=CC=C[N+]([C@@H]2O[C@H](COP(=O)([O-])OP(=O)([O-])OC[C@H]3O[C@@H](N4C=NC5=C4N=CN=C5N)[C@H](OP(=O)([O-])[O-])[C@@H]3O)[C@@H](O)[C@H]2O)=C1
- acetaldehyde (MNXM75; chebi:15343), C2H4O, charge 0, SMILES CC=O
- H2O (WATER; mnx:WATER), H2O, charge 0, SMILES [H]O[H]

The same reaction in each source database:
- BiGG RE2768R (RE2768): H2O H2O + Nicotinamide adenine dinucleotide phosphate + Acetaldehyde + 11beta-Hydroxyandrost-4-ene-3,17-dione = H+ + Nicotinamide adenine dinucleotide phosphate - reduced + Crtsl c
- VMH RE2768R: h + Nicotinamide adenine dinucleotide phosphate - reduced + cortisol => Acetaldehyde + Water + Nicotinamide adenine dinucleotide phosphate + 11beta-Hydroxyandrost-4-ene-3,17-dione
